Reaction: 2 H2O + NADP+ + Stylopine <-> H+ + NADPH + O2 + (S)-Cheilanthifoline (SABIO-RK)
Pathways: Biosynthesis of secondary metabolites; Isoquinoline alkaloid biosynthesis; Metabolic pathways
KEGG Reaction: R04690